SPCS1 (Homo sapiens): relations recorded in Comparative Toxicogenomics Database
Pathway Commons computed the links between genes from records about chemicals. Many just mean that two genes share a chemical or a treatment in the cited papers.

SPCS1 has its expression controlled by INS [PMID 28628672].
SPCS1 is affected by 3-isobutyl-1-methyl-7H-xanthine [PMID 28628672]; 4,4'-sulfonyldiphenol [PMID 34186270]; Bisphenol B [PMID 34186270]; bisphenol A [PMID 28628672, 34186270]; bisphenol F [PMID 34186270]; chloropicrin [PMID 26352163]; copper(II) sulfate [PMID 19549813]; dexamethasone [PMID 28628672]; indometacin [PMID 28628672]; ivermectin [PMID 32959892].